OR2L2 (Homo sapiens): relations recorded in Comparative Toxicogenomics Database

OR2L2 is affected by benzo[a]pyrene [PMID 22316170]; paracetamol [PMID 22230336].